SR 142948A
organism not stated, Comparative Toxicogenomics Database, MeSH C104418

Interactions in context:
- SR 142948A binds to and results in decreased activity of NTSR2 protein (PMID 21446649)
